Retinal cholesterol homeostasis via liver X receptor (LXR)-ABCA1/ABCG1 signaling
Understanding the link between lipid and ocular disorders for effective therapy. Muhammad Zulfiqah Sadikan, et al. Arch Med Sci. 2026;22(2). PMC13266743, F3

Regulation of retinal cholesterol homeostasis via liver X receptor (LXR)-ABCA1/ABCG1 signaling. In RPE cells and glial cells, cholesterol efflux is mediated by the ATP-binding cassette transporters ABCA1 and ABCG1. Activation of LXR upregulates ABCA1 expression, thereby enhancing cellular cholesterol efflux to extracellular apolipoprotein acceptors. This process facilitates reverse cholesterol transport and prevents intracellular cholesterol accumulation. Therapeutic LXR agonists may augment this pathway, promoting cholesterol clearance and contributing to the maintenance of retinal lipid homeostasis

Possible Homo sapiens genes, matched automatically to the figure's text: RPE, ABCA1, ABCG1
